Phosgene
Homo sapiens, Comparative Toxicogenomics Database, MeSH D010705

Phosgene results in decreased activity of protein:
- HMOX1 (PMID 21945045)

Effects on cell and tissue processes:
- Phosgene affects erythrocyte homeostasis, in Erythrocytes (PMID 17107857)
